Pathway: pentose phosphate pathway
Organism: Lactobacillus acidophilus (strain ATCC 700396 / NCK56 / N2 / NCFM)

Class: Carbohydrate degradation

Sub-pathway: D-ribose 5-phosphate from D-ribulose 5-phosphate (non-oxidative stage)
Step 1 of 1: Ribose-5-phosphate isomerase A, gene rpiA (LBA0588), UniProt Q5FLF6, EC 5.3.1.6
  aldehydo-D-ribose 5-phosphate = D-ribulose 5-phosphate [RHEA:14657]
  Function: Catalyzes the reversible conversion of ribose-5-phosphate to ribulose 5-phosphate.
  Evidence for the pathway: by sequence model
